EC 6.1.1.5: isoleucine-tRNA ligase (BRENDA) (part 2 of 4)
Reaction: ATP + L-isoleucine + tRNAIle = AMP + diphosphate + L-isoleucyl-tRNAIle

Lee, J.; Kim, S.E.; Lee, J.Y.; Kim, S.Y.; Kang, S.U.; Seo, S.H.; Chun, M.W.; Kang, T.; Choi, S.Y.; Kim, H.O. N-Alkoxysulfamide, N-hydroxysulfamide, and sulfamate analogues of methionyl and isoleucyl adenylates as inhibitors of methionyl-tRNA and isoleucyl-tRNA synthetases (2003), Bioorg. Med. Chem. Lett., 13, 1087-1092.
Organisms: Escherichia coli
Natural substrates and products: ATP + L-isoleucine + tRNAIle -> AMP + diphosphate + L-isoleucyl-tRNAIle
Substrates and products: ATP + L-isoleucine + tRNAIle -> AMP + diphosphate + L-isoleucyl-tRNAIle (formation of an aminoacyl adenylate reaction intermediate)
Cofactors: ATP
Inhibitors (-): 2-iodo-L-isoleucine-NHSO2-AMP (highly potent inhibitor, hydrophobic interaction of the 2-substituent of the inhibitor with the adenine binding site of the enzyme); isoleucyl sulfamate analogues; isoleucyl-N'-adenosyl-N'-hydroxy sulfamide; isoleucyl-N'-adenosyloxy sulfamide
Names used: IleRS; IRS; Isoleucine translase; Isoleucine--tRNA ligase; Isoleucine-transfer RNA ligase; Isoleucine-tRNA synthetase; Isoleucyl-transfer ribonucleate synthetase; Isoleucyl-transfer RNA synthetase; Isoleucyl-tRNA synthetase; Mupirocin resistance protein; Synthetase, isoleucyl-transfer ribonucleate

Pope, A.J.; Lapointe, J.; Mensah, L.; Benson, N.; Brown, M.J.; Moore, K.J. Characterization of isoleucyl-tRNA synthetase from Staphylococcus aureus. I: Kinetic mechanism of the substrate activation reaction studied by transient and steady-state techniques (1998), J. Biol. Chem., 273, 31680-31690.
Organisms: Staphylococcus aureus
Reaction and mechanism: ATP + L-isoleucine + tRNAIle = AMP + diphosphate + L-isoleucyl-tRNAIle (reaction kinetics and mechanism)
Natural substrates and products: ATP + L-isoleucine + tRNAIle <=> AMP + diphosphate + L-isoleucyl-tRNAIle
Substrates and products: ATP + L-isoleucine + tRNAIle <=> AMP + diphosphate + L-isoleucyl-tRNAIle (formation of a enzyme-bound aminoacyl adenylate intermediate); enzyme also performs the reversible ATP-diphosphate exchange reaction
Cofactors: ATP (binds more tightly to the enzyme-Ile complex than to the free enzyme)
Inhibitors (-): Ile-ol-AMP; isoleucinyl adenylate (i.e. Ile-ol-AMP, nonhydrolyzable reaction intermediate analogue, competitive with respect to both ATP and Ile)
Ki: 0.00003 mM for Ile-ol-AMP (pH 7.9, 22°C)
KM: reaction kinetics; 0.0001 mM for tRNAIle (below, tRNAIle aminoacylation reaction, pH 7.9, 22°C); 0.005 mM for L-isoleucine (tRNAIle aminoacylation reaction, pH 7.9, 22°C); 0.01 mM for L-isoleucine (ATP-diphosphate exchange reaction, pH 7.9, 22°C); 0.24 mM for ATP (tRNAIle aminoacylation reaction, pH 7.9, 22°C)
kcat: 0.35 s-1 for L-isoleucine (tRNAIle aminoacylation reaction, pH 7.9, 22°C); 18 s-1 for L-isoleucine (ATP-diphosphate exchange reaction, pH 7.9, 22°C)
pH optimum: 7.9 (assay at)
Temperature optimum: 22 °C (assay at)
Names used: IleRS; IRS; Isoleucine translase; Isoleucine--tRNA ligase; Isoleucine-transfer RNA ligase; Isoleucine-tRNA synthetase; Isoleucyl-transfer ribonucleate synthetase; Isoleucyl-transfer RNA synthetase; Isoleucyl-tRNA synthetase; Mupirocin resistance protein; Synthetase, isoleucyl-transfer ribonucleate

Pope, A.J.; Moore, K.J.; McVey, M.; Mensah, L.; Benson, N.; Osbourne, N.; Broom, N.; Brown, M.J.; O'Hanlon, P. Characterization of isoleucyl-tRNA synthetase from Staphylococcus aureus. II. Mechanism of inhibition by reaction intermediate and pseudomonic acid analogues studied using transient and steady-state kinetics (1998), J. Biol. Chem., 273, 31691-31701.
Organisms: Staphylococcus aureus
Natural substrates and products: ATP + L-isoleucine + tRNAIle <=> AMP + diphosphate + L-isoleucyl-tRNAIle
Substrates and products: enzyme also performs the reversible ATP-diphosphate exchange reaction
Cofactors: ATP
Inhibitors (-): ethyl monate-A; Ile-NHSO2-AMP (non-hydrolyzable reaction intermediate analogue, slow-tight binding, competitive and inhibition mechanism, reversible); isoleucinyl-adenylate (i.e. Ile-ol-AMP, non-hydrolyzable reaction intermediate analogue, slow-tight binding, competitive and inhibition mechanism, reversible); pseudomonic acid (forms a non-hydrolyzable reaction intermediate analogue, competitive inhibition); SB-205952 (a semisynthetic analogue of monic acid, possesing a nitrofuryl chromophore)
Ki: inhibition kinetics; 0.000003 mM for Ile-NHSO2-AMP (pH 7.9, 22°C); 0.00002 mM for pseudomonic acid (pH 7.9, 22°C); 0.00004 mM for ethyl monate-A (pH 7.9, 22°C); 0.000045 mM for SB-205952 (pH 7.9, 22°C); 0.00009 mM for isoleucinyl-adenylate (pH 7.9, 22°C)
pH optimum: 7.9 (assay at)
Temperature optimum: 22 °C (assay at)
Names used: IleRS; IRS; Isoleucine translase; Isoleucine--tRNA ligase; Isoleucine-transfer RNA ligase; Isoleucine-tRNA synthetase; Isoleucyl-transfer ribonucleate synthetase; Isoleucyl-transfer RNA synthetase; Isoleucyl-tRNA synthetase; Mupirocin resistance protein; Synthetase, isoleucyl-transfer ribonucleate

Pope, A.J.; McVey, M.; Fantom, K.; Moore, K.J. Effects of substrate and inhibitor binding on proteolysis of isoleucyl-tRNA synthetase from Staphylococcus aureus (1998), J. Biol. Chem., 273, 31702-31706.
Organisms: Staphylococcus aureus
Protein: purified recombinant enzyme expressed in Escherichia coli strain DH1
Natural substrates and products: ATP + L-isoleucine + tRNAIle <=> AMP + diphosphate + L-isoleucyl-tRNAIle
Substrates and products: ATP + L-isoleucine + tRNAIle <=> AMP + diphosphate + L-isoleucyl-tRNAIle (reaction intermediate is the Ile-AMP-enzyme complex); enzyme also performs the reversible ATP-diphosphate exchange reaction
Cofactors: ATP (dependent on, MgATP2-)
Metals and ions: Mg2+ (required, MgATP2-)
Inhibitors (-): chymotrypsin (proteolytic inactivation patterns, bound Ile-AMP or inhibitors isoleucinol adenylate and pseudomonic acid protect, 50fold higher concentration is needed for digestion of Ile-AMP-enzyme complex than for the free enzyme at 37°C); isoleucinol adenylate (determination of binding structures, bound inhibitor protects against proteolytic inactivation by trypsin or chymotrypsin and specifically alters the proteolytic cleavage pattern); pseudomonic acid (competitive, determination of binding structures, bound inhibitor protects against proteolytic inactivation by trypsin or chymotrypsin and specifically alters the proteolytic cleavage pattern); SB-205952 (a semisynthetic analogue of monic acid); Trypsin (proteolytic inactivation patterns, bound Ile-AMP or inhibitors isoleucinol adenylate and pseudomonic acid protect, 50fold higher concentration is needed for digestion of Ile-AMP-enzyme complex than for the free enzyme at 37°C)
Ki: 0.000001 mM for pseudomonic acid (pH 7.9, 22°C, in complex with the enzyme and Ile, in analogy to the reaction intermediate); 0.00003 mM for isoleucinol adenylate (pH 7.9, 22°C, in complex with the enzyme and Ile, in analogy to the reaction intermediate)
KM: 0.0001 mM for tRNAIle (below, pH 7.9, 22°C)
pH optimum: 7.9 (assay at)
Temperature optimum: 22 °C (assay at)
Names used: IleRS; IRS; Isoleucine translase; Isoleucine--tRNA ligase; Isoleucine-transfer RNA ligase; Isoleucine-tRNA synthetase; Isoleucyl-transfer ribonucleate synthetase; Isoleucyl-transfer RNA synthetase; Isoleucyl-tRNA synthetase; Mupirocin resistance protein; Synthetase, isoleucyl-transfer ribonucleate

Nathanson, L.; Deutscher, M.P. Active aminoacyl-tRNA synthetases are present in nuclei as a high molecular weight multienzyme complex (2000), J. Biol. Chem., 275, 31559-31562.
Organisms: Cricetulus griseus, Oryctolagus cuniculus
Natural substrates and products: ATP + L-isoleucine + tRNAIle -> AMP + diphosphate + L-isoleucyl-tRNAIle (the reaction catalyzed by the enzyme plays an important role in the transport of aminoacylated tRNAs from the nucleus to the cytoplasm) [Oryctolagus cuniculus]; ATP + L-isoleucine + tRNAIle -> AMP + diphosphate + L-isoleucyl-tRNAIle (the reaction plays an important role in the transport of aminoacylated tRNAs from the nucleus to the cytoplasm) [Cricetulus griseus]; aminoacyl-tRNA is channeled in vivo by probably direct transfer to elongation factor I [Cricetulus griseus, Oryctolagus cuniculus]
Substrates and products: ATP + L-isoleucine + tRNAIle -> AMP + diphosphate + L-isoleucyl-tRNAIle [Cricetulus griseus, Oryctolagus cuniculus]
Cofactors: ATP [Cricetulus griseus, Oryctolagus cuniculus]
Localisation: cytoplasm (major part, enzyme participates in a multienzyme complex, not as large and stable as the one from nucleus) [Cricetulus griseus, Oryctolagus cuniculus]; nucleus (0.32% of total activity in the cell, enzyme participates in a large and stable multienzyme complex) [Oryctolagus cuniculus]; nucleus (1.3% of total activity in the cell, enzyme participates in a large and stable multienzyme complex) [Cricetulus griseus]
Source tissue: kidney (cell line LCC-RK1) [Oryctolagus cuniculus]; ovary (cell line CRL-1781) [Cricetulus griseus]
pH optimum: 7.5 (assay at) [Cricetulus griseus, Oryctolagus cuniculus]
Temperature optimum: 37 °C (assay at) [Cricetulus griseus, Oryctolagus cuniculus]
Names used: IleRS [Cricetulus griseus, Oryctolagus cuniculus]; IRS [Cricetulus griseus, Oryctolagus cuniculus]; Isoleucine translase [Cricetulus griseus, Oryctolagus cuniculus]; Isoleucine--tRNA ligase [Cricetulus griseus, Oryctolagus cuniculus]; Isoleucine-transfer RNA ligase [Cricetulus griseus, Oryctolagus cuniculus]; Isoleucine-tRNA synthetase [Cricetulus griseus, Oryctolagus cuniculus]; Isoleucyl-transfer ribonucleate synthetase [Cricetulus griseus, Oryctolagus cuniculus]; Isoleucyl-transfer RNA synthetase [Cricetulus griseus, Oryctolagus cuniculus]; Isoleucyl-tRNA synthetase [Cricetulus griseus, Oryctolagus cuniculus]; Mupirocin resistance protein [Cricetulus griseus, Oryctolagus cuniculus]; Synthetase, isoleucyl-transfer ribonucleate [Cricetulus griseus, Oryctolagus cuniculus]

Nakama, T.; Nureki, O.; Yokoyama, S. Structural basis for the recognition of isoleucyl-adenylate and an antibiotic, mupirocin, by isoleucyl-tRNA synthetase (2001), J. Biol. Chem., 276, 47387-47393.
Organisms: Staphylococcus aureus, Thermus thermophilus, Thermus thermophilus HB8 / ATCC 27634 / DSM 579
Protein: ileS (P41368) [Staphylococcus aureus]; purified recombinant wild-type and mutant enzyme [Thermus thermophilus, Thermus thermophilus HB8 / ATCC 27634 / DSM 579]
Reaction and mechanism: ATP + L-isoleucine + tRNAIle = AMP + diphosphate + L-isoleucyl-tRNAIle (substrate recognition mechanism, Glu551, Thr48, His581 and Lys594are involved) [Thermus thermophilus]
Natural substrates and products: ATP + L-isoleucine + tRNAIle -> AMP + diphosphate + L-isoleucyl-tRNAIle [Thermus thermophilus, Staphylococcus aureus, Thermus thermophilus HB8 / ATCC 27634 / DSM 579]
Substrates and products: ATP + L-isoleucine + tRNAIle -> AMP + diphosphate + L-isoleucyl-tRNAIle (enzyme shows a common recognition mode of aminoacyl-adenylate for a class I aminoacyl-tRNA synthetase, formation of high-energy reaction intermediate Ile-AMP) [Thermus thermophilus, Thermus thermophilus HB8 / ATCC 27634 / DSM 579]
Cofactors: ATP [Thermus thermophilus, Staphylococcus aureus]
Inhibitors (-): 5'-N-[N-(L-isoleucyl)sulfamoyl]adenosine (non-hydrolyzable analogue of the reaction intermediate Ile-AMP) [Thermus thermophilus]; muciproin [Staphylococcus aureus]; muciproin (inhibition by blockage of the binding site of high energy intermediate Ile-AMP, the inhibitor contains a moiety that morphologically resembles the hydrophobic side chain of L-isoleucine, recognition is mediated by Pro46, Trp518, and Trp558) [Thermus thermophilus]
Ki: 0.00025 mM for muciproin (pH 8.0, 65°C, recombinant wild-type enzyme, with respect to L-isoleucine) [Thermus thermophilus]; 0.0023 mM for muciproin (mutant enzyme) [Staphylococcus aureus]
KM: 0.118 mM for L-isoleucine (mutant enzyme) [Staphylococcus aureus]; 52.8 mM for L-isoleucine (pH 8.0, 65°C, recombinant wild-type enzyme) [Thermus thermophilus]
Variants: H581L/L583H (site-directed mutagenesis, slightly reduced enzyme activity) [Staphylococcus aureus]
Crystal structure: crystallization of the 5'-N-[N-(L-isoleucyl)sulfamoyl]adenosine-enzyme complex, and the muciproin-enzyme complex by preparation of enzyme crystals and soaking of the crystals in 0.1 mM 5'-N-[N-(L-isoleucyl)sulfamoyl]adenosine solution, and 1 mM muciproin solution, respectively, X-ray diffraction structure determination at 2.5 A resolution, and analysis [Thermus thermophilus]
Names used: IleRS [Thermus thermophilus, Staphylococcus aureus]; IRS [Thermus thermophilus, Staphylococcus aureus]; Isoleucine translase [Thermus thermophilus, Staphylococcus aureus]; Isoleucine--tRNA ligase [Thermus thermophilus, Staphylococcus aureus]; Isoleucine-transfer RNA ligase [Thermus thermophilus, Staphylococcus aureus]; Isoleucine-tRNA synthetase [Thermus thermophilus, Staphylococcus aureus]; Isoleucyl-transfer ribonucleate synthetase [Thermus thermophilus, Staphylococcus aureus]; Isoleucyl-transfer RNA synthetase [Thermus thermophilus, Staphylococcus aureus]; Isoleucyl-tRNA synthetase [Thermus thermophilus, Staphylococcus aureus]; Mupirocin resistance protein [Thermus thermophilus, Staphylococcus aureus]; Synthetase, isoleucyl-transfer ribonucleate [Thermus thermophilus, Staphylococcus aureus]

Yanagisawa, T.; Kawakami, M. How does Pseudomonas fluorescens avoid suicide from its antibiotic pseudomonic acid?: Evidence for two evolutionarily distinct isoleucyl-tRNA synthetases conferring self-defense (2003), J. Biol. Chem., 278, 25887-25894.
Organisms: Pseudomonas fluorescens, Pseudomonas fluorescens NCIB 10586
Protein: ileS2 (Q8L1B1) (gene ileS1, pseudomonic acid-sensitive isozyme IleRS-R1, recombinant enzyme expressed in Escherichia coli; ileS2 (Q8L1B1): pseudomonic acid-resistant isozyme IleRS-R2, gene ileS2) [Pseudomonas fluorescens, Pseudomonas fluorescens NCIB 10586]
Natural substrates and products: ATP + L-isoleucine + tRNAIle -> AMP + diphosphate + L-isoleucyl-tRNAIle [Pseudomonas fluorescens, Pseudomonas fluorescens NCIB 10586]
Substrates and products: ATP + L-isoleucine + tRNAIle -> AMP + diphosphate + L-isoleucyl-tRNAIle (tRNAIle from Pseudomonas fluorescens and Escherichia coli) [Pseudomonas fluorescens, Pseudomonas fluorescens NCIB 10586]
Cofactors: ATP [Pseudomonas fluorescens]
Inhibitors (-): no inhibition of isozyme IleRS-R2 by pseudomonic acid, i.e. muciproin [Pseudomonas fluorescens]; pseudomonic acid (i.e. muciproin) [Pseudomonas fluorescens]
Ki: 0.0000105 mM for pseudomonic acid (pH 7.5, recombinant isozyme IleRS-R1, versus L-isoleucine) [Pseudomonas fluorescens]; 0.000015 mM for pseudomonic acid (pH 7.5, recombinant isozyme IleRS-R1, versus ATP) [Pseudomonas fluorescens]
KM: 0.00125 mM for L-isoleucine (pH 7.5, recombinant isozyme IleRS-R1) [Pseudomonas fluorescens]; 0.007 mM for ATP (pH 7.5, recombinant isozyme IleRS-R1) [Pseudomonas fluorescens]; 0.01 mM for ATP (pH 7.5, native isozyme IleRS-R2) [Pseudomonas fluorescens]; 0.012 mM for L-isoleucine (pH 7.5, recombinant isozyme IleRS-R2) [Pseudomonas fluorescens]; 0.285 mM for ATP (pH 7.5, recombinant isozyme IleRS-R2) [Pseudomonas fluorescens]; 0.33 mM for ATP (pH 7.5, native isozyme IleRS-R2) [Pseudomonas fluorescens]
kcat: 0.18 s-1 for L-isoleucine (pH 7.5, recombinant isozyme IleRS-R1) [Pseudomonas fluorescens]; 2.64 s-1 for L-isoleucine (pH 7.5, recombinant isozyme IleRS-R2) [Pseudomonas fluorescens]; 3-6 s-1 for L-isoleucine (pH 7.5, recombinant isozyme IleRS-R2) [Pseudomonas fluorescens]; 3.3 s-1 for L-isoleucine (pH 7.5, native isozyme IleRS-R2) [Pseudomonas fluorescens]; 4.63 s-1 for L-isoleucine (pH 7.5, native isozyme IleRS-R2) [Pseudomonas fluorescens]
Subunits: x * 117000-117738, native isozyme IleRS-R2, SDS-PAGE and amino acid sequence determination [Pseudomonas fluorescens]
pH optimum: 7.5 (assay at) [Pseudomonas fluorescens]
Cloning: gene ileS2, DNA and amino acid sequence determination and analysis, overexpression in Escherichia coli strains DH5alpha and Ts331 mediates resistance against pseudomonic acid, complementation of the ileS-deficient strain Ts331 [Pseudomonas fluorescens]
Purification: native enzyme, and recombinant enzyme from Escherichia coli, amino acid sequence determination [Pseudomonas fluorescens]
Names used: IleRS [Pseudomonas fluorescens]; IRS [Pseudomonas fluorescens]; Isoleucine translase [Pseudomonas fluorescens]; Isoleucine--tRNA ligase [Pseudomonas fluorescens]; Isoleucine-transfer RNA ligase [Pseudomonas fluorescens]; Isoleucine-tRNA synthetase [Pseudomonas fluorescens]; Isoleucyl-transfer ribonucleate synthetase [Pseudomonas fluorescens]; Isoleucyl-transfer RNA synthetase [Pseudomonas fluorescens]; Isoleucyl-tRNA synthetase [Pseudomonas fluorescens]; Mupirocin resistance protein [Pseudomonas fluorescens]; Synthetase, isoleucyl-transfer ribonucleate [Pseudomonas fluorescens]

Fukunaga, R.; Fukai, S.; Ishitani, R.; Nureki, O.; Yokoyama, S. Crystal structures of the CP1 domain from Thermus thermophilus isoleucyl-tRNA synthetase and its complex with L-valine (2004), J. Biol. Chem., 279, 8396-8402.
Organisms: Thermus thermophilus
Protein: ileS (P56690)
Reaction and mechanism: ATP + L-isoleucine + tRNAIle = AMP + diphosphate + L-isoleucyl-tRNAIle (editing and substrate recognition and binding mechanism, important involved residues are Asp238, Thr228, Thr229, and Thr230)
Natural substrates and products: ATP + L-isoleucine + tRNAIle <=> AMP + diphosphate + L-isoleucyl-tRNAIle
Substrates and products: ATP + L-valine + tRNAIle <=> AMP + diphosphate + L-valyl-tRNAIle (product: CP1 domain of the enzyme deacylates or edits the mischarged Val-tRNAIle)
Cofactors: ATP
Crystal structure: crystallization of CP1 domain alone or in complex with L-valine, X-ray structure determination at 1.8 and 2.0 A resolution respectively, and analysis
Names used: IleRS; IRS; Isoleucine translase; Isoleucine--tRNA ligase; Isoleucine-transfer RNA ligase; Isoleucine-tRNA synthetase; Isoleucyl-transfer ribonucleate synthetase; Isoleucyl-transfer RNA synthetase; Isoleucyl-tRNA synthetase; Mupirocin resistance protein; Synthetase, isoleucyl-transfer ribonucleate

Silvian, L.F.; Wang, J.; Steitz, T.A. Insights into editing from an Ile-tRNA synthetase structure with tRNAIle and mupirocin (1999), Science, 285, 1074-1077.
Organisms: Staphylococcus aureus
Protein: ileS (P41972)
Reaction and mechanism: ATP + L-isoleucine + tRNAIle = AMP + diphosphate + L-isoleucyl-tRNAIle (active site structure and mechanism)
Natural substrates and products: ATP + L-isoleucine + tRNAIle -> AMP + diphosphate + L-isoleucyl-tRNAIle
Cofactors: ATP
Inhibitors (-): muciproin
Crystal structure: purified recombinant enzyme cocrystallized with Escherichia coli tRNAIle and inhibitor muciproin, formation of the socalled editing complex, X-ray diffraction structure determination at 2.2 A resolution, and structure analysis
Names used: IleRS; IRS; Isoleucine translase; Isoleucine--tRNA ligase; Isoleucine-transfer RNA ligase; Isoleucine-tRNA synthetase; Isoleucyl-transfer ribonucleate synthetase; Isoleucyl-transfer RNA synthetase; Isoleucyl-tRNA synthetase; Mupirocin resistance protein; Synthetase, isoleucyl-transfer ribonucleate

Kim, S.E.; Kim, S.Y.; KI, S.; Kang, T.; Lee, J. Deoxyribosyl analogues of methionyl and isoleucyl sulfamate adenylates as inhibitors of methionyl-tRNA and isoleucyl-tRNA synthetase (2005), Bioorg. Med. Chem. Lett., 15, 3389-3393.
Organisms: Escherichia coli
Substrates and products: ATP + L-isoleucine + tRNAIle -> AMP + diphosphate + L-isoleucyl-tRNAIle
Inhibitors (-): 2,3-dideoxy-adenosine-5-[(2S,3S)-2-amino-3-methylpentanoyl]-sulfamate (IC50: 0.0064 mM); 2-deoxy-adenosine-5-[(2S,3S)-2-amino-3-methylpentanoyl]-sulfamate (IC50: 0.28 mM); 3-deoxy-adenosine-5-[(2S,3S)-2-amino-3-methylpentanoyl]-sulfamate (IC50: 0.035 mM); adenosine-5-[(2S,3S)-2-amino-3-methylpentanoyl]-sulfamate (IC50: 0.000265 mM)
IC50: 0.000265 mM for adenosine-5-[(2S,3S)-2-amino-3-methylpentanoyl]-sulfamate (IC50: 0.000265 mM); 0.0064 mM for 2,3-dideoxy-adenosine-5-[(2S,3S)-2-amino-3-methylpentanoyl]-sulfamate (IC50: 0.0064 mM); 0.035 mM for 3-deoxy-adenosine-5-[(2S,3S)-2-amino-3-methylpentanoyl]-sulfamate (IC50: 0.035 mM); 0.28 mM for 2-deoxy-adenosine-5-[(2S,3S)-2-amino-3-methylpentanoyl]-sulfamate (IC50: 0.28 mM)
Names used: IleRS

Zhai, Y.; Nawaz, M.H.; Lee, K.W.; Kirkbride, E.; Briggs, J.M.; Martinis, S.A. Modulation of substrate specificity within the amino acid editing site of leucyl-tRNA synthetase (2007), Biochemistry, 46, 3331-3337.
Organisms: Escherichia coli
Natural substrates and products: ATP + L-isoleucine + tRNAIle -> AMP + diphosphate + L-isoleucyl-tRNAIle
Substrates and products: ATP + L-isoleucine + tRNAIle -> AMP + diphosphate + L-isoleucyl-tRNAIle (a two-step reaction, the first of which, the amino acid activation step, is reversible, while the second aminoacylation step is not, the amino acid editing site for LeuRS resides within the homologous CP1 domain containing a conserved threonine conferring amino acid substrate recognition, editing mechanism, some positions of the site are idiosyncratic to IleRS, residues Arg249, Asp251, Thr252, Met336, and Val338 are involved,overview)
Cofactors: ATP
Metals and ions: Mg2+
Subunits: the amino acid editing site for IleRS resides within the homologous CP1 domain: threonine-rich peptide and a second conserved GTG region that are separated by about 100 amino acids comprise parts of the hydrolytic editing site, comparison to LeuRS, some positions of the site are idiosyncratic to IleRS, tertiary and primary structure analysis of the amino acid editing site, overview
pH optimum: 7.5 (assay at)
Names used: IleRS; Isoleucyl-tRNA synthetase

Yang, J.A.; Park, D.W.; Sohn, J.W.; Yang, I.S.; Kim, K.H.; Kim, M.J. Molecular analysis of isoleucyl-tRNA synthetase mutations in clinical isolates of methicillin-resistant Staphylococcus aureus with low-level mupirocin resistance (2006), J. Korean Med. Sci., 21, 827-832.
Organisms: Staphylococcus aureus
Protein: ileS (P41972) (methicillin-resistant clinical isolates from humans, gene ileS)
Natural substrates and products: ATP + L-isoleucine + tRNAIle -> AMP + diphosphate + L-isoleucyl-tRNAIle
Cofactors: ATP
Metals and ions: Mg2+
Inhibitors (-): mupirocin (a specific inhibitor of IleRS, which binds in the vicinity of an ATP-binding subsite, and is a bifunctional inhibitor with characteristics of both isoleucine and ATP, i.e. an analogue of isoleucyladenylate, binding structure, overview, mupirocin resistance is phenotypically divided into two groups: low-level and high-level. Highlevel resistance is mediated by a plasmid containing the ileS-2 gene that encodes a distinct isoleucyl-tRNA synthetase enzyme, whereas low-level resistance usually results from alteration of the native IleS as a consequence of spontaneous mutations in the ileS gene)
Variants: F227L (the naturally occuring mutation affects the muciprocin binding); K226T (the naturally occuring mutation affects the muciprocin binding); P187F (the naturally occuring mutation affects the muciprocin binding); Q612H (the naturally occuring mutation is involved in stabilizing the conformation of the catalytic loop containing the KMSKS motif); V588F (the naturally occuring mutation affects the Rossman fold and leads to low-level mupirocin resistance); V767D (the naturally occuring mutation affects the muciprocin binding)
Crystal structure: analysis of the crystal structure with bound muciproin, PDB ID: 1FFY
Names used: IleRS; Isoleucyl-tRNA synthetase

Fukunaga, R.; Yokoyama, S. Structural basis for substrate recognition by the editing domain of isoleucyl-tRNA synthetase (2006), J. Mol. Biol., 359, 901-912.
Organisms: Thermus thermophilus
Protein: ileS (P56690)
Natural substrates and products: ATP + L-isoleucine + tRNAIle -> AMP + diphosphate + L-isoleucyl-tRNAIle
Substrates and products: ATP + L-isoleucine + tRNAIle -> AMP + diphosphate + L-isoleucyl-tRNAIle (substrate recognition mechanisms of IleRS are characterized by the active-site rearrangement between the two editing modes, overview, the editing domain contributes to accurate aminoacylation by hydrolyzing the mis-synthesized intermediate, valyl-adenylate, in the pre-transfer editing mode and the incorrect final product, valyl-tRNAIle, in the post-transfer editing mode, Trp227 with its aromatic ring is important); Thr233 and His319 recognize the substrate valine side-chain, regardless of the valine side-chain rotation, and reject the isoleucine side-chain
Cofactors: ATP
Metals and ions: Mg2+
Variants: H319A (site-directed mutagenesis, Thr233 and His319 recognize the substrate valine side-chain, regardless of the valine side-chain rotation, and reject the isoleucine side-chain, but the mutant shows detectable editing activities against the cognate isoleucine, mechanism, overview); T223A (site-directed mutagenesis, Thr233 and His319 recognize the substrate valine side-chain, regardless of the valine side-chain rotation, and reject the isoleucine side-chain, but the mutant shows detectable editing activities against the cognate isoleucine, mechanism, overview); W227A (site-directed mutagenesis, both editing activities of the mutant are reduced compared to the wild-type enzyme); W227F (site-directed mutagenesis, the mutant shows editing activities which are unaltered compared to the wild-type enzyme); W227H (site-directed mutagenesis, both editing activities of the mutant are reduced compared to the wild-type enzyme); W227L (site-directed mutagenesis, both editing activities of the mutant are reduced compared to the wild-type enzyme); W227V (site-directed mutagenesis, both editing activities of the mutant are reduced compared to the wild-type enzyme); W227Y (site-directed mutagenesis, the mutant shows editing activities which are unaltered compared to the wild-type enzyme)
pH optimum: 7.5 (assay at)
Temperature optimum: 37 °C (assay at)
Crystal structure: IleRS editing domain complexed with the substrate analogues in the pre and post-transfer modes, X-ray diffraction structure determination and analysis at 1.7 A resolution
Cloning: expression of His-tagged wild-type and mutants enzymes in Escherichia coli
Purification: recombinant His-tagged wild-type and mutants enzymes from Escherichia coli by nickel affinity chromatography
Names used: IleRS; Isoleucyl-tRNA synthetase

Shimizu, T.; Usui, T.; Fujikura, M.; Kawatani, M.; Satoh, T.; Machida, K.; Kanoh, N.; Woo, J.T.; Osada, H.; Sodeoka, M. Synthesis and biological activities of reveromycin A and spirofungin A derivatives (2008), Bioorg. Med. Chem. Lett., 18, 3756-3760.
Organisms: Homo sapiens
Inhibitors (-): (2E,4E)-5-[(2S,3R,6S,8R,9S)-3-butyl-3-[(3-carboxypropanoyl)oxy]-8-(2-hydroxyethyl)-9-methyl-1,7-dioxaspiro[5.5]undec-2-yl]-3-methylpenta-2,4-dienoic acid (IC50 (ng/ml): value above 1000. Cell death inducibility of osteoclasts (microgram/ml): not determined); (2E,4E)-5-[(2S,3R,6S,8R,9S)-3-butyl-3-[(3-carboxypropanoyl)oxy]-8-[(2E)-4-hydroxy-3-methylbut-2-en-1-yl]-9-methyl-1,7-dioxaspiro[5.5]undec-2-yl]-3-methylpenta-2,4-dienoic acid (IC50 (ng/ml): value above 1000. Cell death inducibility of osteoclasts (microgram/ml): not determined); (2E,4E)-5-[(2S,3R,6S,8R,9S)-3-butyl-3-[(3-carboxypropanoyl)oxy]-8-[(2E)-4-[(3-carboxypropanoyl)oxy]-3-methylbut-2-en-1-yl]-9-methyl-1,7-dioxaspiro[5.5]undec-2-yl]-3-methylpenta-2,4-dienoic acid (IC50 (ng/ml): value above 1000. Cell death inducibility of osteoclasts (microgram/ml): above 15); (2E,4E)-5-[(2S,3R,6S,8R,9S)-3-butyl-3-[(3-carboxypropanoyl)oxy]-8-[(2E,4E)-6-hydroxy-3-methylhexa-2,4-dien-1-yl]-9-methyl-1,7-dioxaspiro[5.5]undec-2-yl]-3-methylpenta-2,4-dienoic acid (IC50 (ng/ml): 560.3. Cell death inducibility of osteoclasts (microgram/ml): not determined); (2E,4E)-5-[(2S,3R,6S,8R,9S)-3-butyl-3-[(3-carboxypropanoyl)oxy]-8-[(2E,4E,6S,7S)-6,8-dihydroxy-3,7-dimethylocta-2,4-dien-1-yl]-9-methyl-1,7-dioxaspiro[5.5]undec-2-yl]-3-methylpenta-2,4-dienoic acid (IC50 (ng/ml): 22.9. Cell death inducibility of osteoclasts (microgram/ml): 6.31); (2E,4E)-6-[(2R,3S,6S,8S,9R)-9-butyl-8-[(1E,3E)-4-carboxy-3-methylbuta-1,3-dien-1-yl]-9-[(3-carboxypropanoyl)oxy]-3-methyl-1,7-dioxaspiro[5.5]undec-2-yl]-4-methylhexa-2,4-dienoic acid (IC50 (ng/ml): value above 1000. Cell death inducibility of osteoclasts (microgram/ml): not determined); (2E,4S,5S,6E,8E)-10-[(2R,3S,6S,8S,9R)-9-butyl-8-[(1E,3E)-4-carboxy-3-methylbuta-1,3-dien-1-yl]-3-methyl-9-[(methylsulfanyl)methoxy]-1,7-dioxaspiro[5.5]undec-2-yl]-5-hydroxy-4,8-dimethyldeca-2,6,8-trienoic acid (IC50 (ng/ml): 497.4. Cell death inducibility of osteoclasts (microgram/ml): 9.6); (2E,4S,5S,6E,8E)-10-[(2R,3S,6S,8S,9R)-9-butyl-8-[(1E,3E)-4-carboxy-3-methylbuta-1,3-dien-1-yl]-9-hydroxy-3-methyl-1,7-dioxaspiro[5.5]undec-2-yl]-5-hydroxy-4,8-dimethyldeca-2,6,8-trienoic acid (IC50 (ng/ml): 94.6. Cell death inducibility of osteoclasts (microgram/ml): 11.5); (2E,4S,5S,6E,8E)-10-[(2R,3S,6S,8S,9R)-9-butyl-8-[(1E,3E)-4-carboxy-3-methylbuta-1,3-dien-1-yl]-9-methoxy-3-methyl-1,7-dioxaspiro[5.5]undec-2-yl]-5-hydroxy-4,8-dimethyldeca-2,6,8-trienoic acid (IC50 (ng/ml): 57.9. Cell death inducibility of osteoclasts (microgram/ml): not determined); (2E,4S,5S,6E,8E)-10-[(2R,3S,6S,8S,9R)-9-butyl-8-[(1E,3E)-4-carboxy-3-methylbuta-1,3-dien-1-yl]-9-[(3-carboxypropanoyl)oxy]-3-methyl-1,7-dioxaspiro[5.5]undec-2-yl]-4,5-dihydroxy-8-methyldeca-2,6,8-trienoic acid (IC50 (ng/ml): 14.4. Cell death inducibility of osteoclasts (microgram/ml): 1.01); (2E,4S,5S,6E,8E)-10-[(2R,3S,6S,8S,9R)-9-butyl-8-[(1E,3E)-4-carboxy-3-methylbuta-1,3-dien-1-yl]-9-[(4-methoxy-4-oxobutanoyl)oxy]-3-methyl-1,7-dioxaspiro[5.5]undec-2-yl]-5-hydroxy-4,8-dimethyldeca-2,6,8-trienoic acid (IC50 (ng/ml): 292.8. Cell death inducibility of osteoclasts (microgram/ml): 2.5); 2,3-Dihydro-5-epireveromycin A (IC50 (ng/ml): 58.3. Cell death inducibility of osteoclasts (microgram/ml): 0.82); 2,3-Dihydroreveromycin A (IC50 (ng/ml): 11.6. Cell death inducibility of osteoclasts (microgram/ml): 0.22); 5-acetyl-Reveromycin A (IC50 (ng/ml): value above 1000. Cell death inducibility of osteoclasts (microgram/ml): 0.46); 5-Epireveromycin A (IC50 (ng/ml): 378.3. Cell death inducibility of osteoclasts (microgram/ml): 21.5); 5-methoxy-Reveromycin A (IC50 (ng/ml): 374. Cell death inducibility of osteoclasts (microgram/ml): above 15); 5-O-succinyl-Spirofungin A (IC50 (ng/ml): value above 1000. Cell death inducibility of osteoclasts (microgram/ml): 12.4); 5-tert-butyl-dimethylsilyl-Reveromycin A (IC50 (ng/ml): value above 1000. Cell death inducibility of osteoclasts (microgram/ml): 5.9); Reveromycin A (IC50 (ng/ml): 2.95. Cell death inducibility of osteoclasts (microgram/ml): 0.06)
Inhibitors (-): Reveromycin A 1-methyl ester (IC50 (ng/ml): 211. Cell death inducibility of osteoclasts (microgram/ml): 2); Reveromycin A 24-methyl ester (IC50 (ng/ml): value above 1000. Cell death inducibility of osteoclasts (microgram/ml): 3.1); Reveromycin B (IC50 (ng/ml): value above 1000. Cell death inducibility of osteoclasts (microgram/ml): above 15); Spirofungin A (IC50 (ng/ml): 564.5. Cell death inducibility of osteoclasts (microgram/ml): above 30); Spirofungin B (IC50 (ng/ml): value above 1000. Cell death inducibility of osteoclasts (microgram/ml): above 30)
Source tissue: HL-60 cell; PC-3 cell
Names used: IleRS; isoleucyl tRNA synthetase

De Pascale, G.; Lloyd, A.J.; Schouten, J.A.; Gilbey, A.M.; Roper, D.I.; Dowson, C.G.; Bugg, T.D. Kinetic characterisation of lipid II-Ala:alanyl tRNA ligase (MurN) from Streptococcus pneumoniae using semi-synthetic aminoacyl-lipid II substrates (2008), J. Biol. Chem., 283, 34571-34579.
Organisms: Staphylococcus aureus
Inhibitors (-): mupirocin
Application: medicine (four hundred nine methicillin-resistant Staphylococcus aureus (MRSA) clinical isolates collected in 2006 and 2007 at Madigan Army Medical Center are screened for mupirocin resistance by E test and polymerase chain reaction. No trend of increased mupirocin resistance is found when compared with subsequent years. These results show that mupirocin remains a valid infection control measure due to its unique mechanism of action and the high susceptibility rate of MRSA isolates)
Names used: isoleucyl tRNA synthetase